Organism: Homo sapiens

Regulation collected from pathway and interaction resources:
- AURKB (Aurora kinase B) inhibits [this gene product] [HPRD, PhosphoSite, SIGNOR, iPTMnet, phosphoELM; PMID 18640974, 20471944, 25601404, 25660545, 27881301]
- CDK1 (Cyclin-dependent kinase 1) acts on [this gene product] [PhosphoSite; PMID 30420662]
- UBR2 (E3 ubiquitin-protein ligase UBR2) inhibits [this gene product] [SIGNOR; PMID 23408894]
- Phosphorylation at Ser100 by AURKB [PhosphoSite, SIGNOR; PMID 20471944]
- Phosphorylation at Ser109 by AURKB [HPRD, PhosphoSite, SIGNOR, phosphoELM; PMID 20471944]
- Phosphorylation at Ser331 by CDK1 [PhosphoSite]
- Binding partners, no direction known: CBX5 [HINT, HPRD; PMID 20562864, 26496610, 33961781, 15502821]; KNL1 [HINT, HPRD; PMID 23334297, 26496610, 33961781, 38459127, 15502821]; MIS12 [HINT, HPRD, IntAct; PMID 23334297, 26496610, 27881301, 33961781, 35271311, 37398436, 38459127, 15502821]; NSL1 [HINT, HPRD, IntAct, Lit-BM-17; PMID 20231385, 23334297, 26496610, 27881301, 33961781, 37398436, 38459127, 15502821, 20404110, 26186194, 27705803]; PMF1 [HINT, HPRD; PMID 26496610, 27881301, 33961781, 38459127, 15502821]; ZWINT [HINT, HPRD, SPIKE; PMID 26496610, 33961781, 15502821, 17145710]

Intercellular roles and location: ecm, intracellular

Target: DSN1
Identifier: Q9H410
Protein name: Kinetochore-associated protein DSN1 homolog